Pathway figure: The Kelch-like ECH-associated protein 1 (Keap1)-nuclear factor E2-related factor 2 (Nrf2)-antioxidant response elements (ARE) signaling pathway
Paper: Targeting Nrf2 Signaling to Combat Chemoresistance. Jae Hong No, et al. J Cancer Prev. 2014 Jun;19(2):111-117. PMC4204167, F2
Automatic matches of the figure's words to Homo sapiens gene names (unchecked): CUL3, KEAP1, MAF

Caption: The Kelch-like ECH-associated protein 1 (Keap1)-nuclear factor E2-related factor 2 (Nrf2)-antioxidant response elements (ARE) signaling pathway. Cul3, Cullin E3 ubiquitin ligase; Ubi, uniquitin; Maf, musculo-aponeurotic fibrosarcoma; HO-1, heme oxygenase-1; NQO1, NAD(P)H: quinone oxidoreductase 1; ABC, ATP binding cassette; MRP, multidrug resistance-associated protein.
